Organism: Escherichia coli K-12 MG1655
EC: 3.1.1.1
General function: regulation of carbohydrate catabolic process
Specific function: Displays esterase activity toward pNP-butyrate.

Gene Ontology:
Function: carboxylic ester hydrolase activity; hydrolase activity; metabolic process; regulation of carbohydrate catabolic process

Protein: Esterase FrsA (frsA, b0239, UniProt P04335)